MNXR185577: reaction in the MetaNetX namespace

Reaction: 2 UDP (MNXM1102128) = UDP-alpha-D-glucuronate (MNXM1104890) + UDP-alpha-D-xylose (MNXM1363954)
Not balanced or not checked.
Compounds:
- UDP (MNXM1102128; chebi:58223), C9H11N2O12P2, charge -3, SMILES O=C1C=CN([C@@H]2O[C@H](COP(=O)([O-])OP(=O)([O-])[O-])[C@@H](O)[C@H]2O)C(=O)N1
- UDP-alpha-D-glucuronate (MNXM1104890; chebi:58052), C15H19N2O18P2, charge -3, SMILES O=C1C=CN([C@@H]2O[C@H](COP(=O)([O-])OP(=O)([O-])O[C@H]3O[C@H](C(=O)[O-])[C@@H](O)[C@H](O)[C@H]3O)[C@@H](O)[C@H]2O)C(=O)N1
- UDP-alpha-D-xylose (MNXM1363954; chebi:57632), C14H20N2O16P2, charge -2, SMILES O=C1C=CN([C@@H]2O[C@H](COP(=O)([O-])OP(=O)([O-])O[C@H]3OC[C@@H](O)[C@H](O)[C@H]3O)[C@@H](O)[C@H]2O)C(=O)N1

The same reaction in each source database:
- ModelSEED rxn44162: UDPglucuronate + UDP-xylose = 2 UDP + 2 H+
